Data on one enzyme class from the literature (BRENDA)

Rasmussen, S.; Rudolph, H. Isolation, purification and characterization of UDP-glucose:cis-p-coumaric acid-beta-D-glucosyltransferase from Sphagnum fallax (1997), Phytochemistry, 46, 449-453.
Organisms: Fagus grandifolia, Sphagnum fallax
Natural substrates and products: UDP-glucose + cis-coniferyl alcohol + H2O -> ? [Fagus grandifolia]; UDP-glucose + cis-p-coumarate + H2O -> 4'-O-beta-D-glucosyl-cis-p-coumarate + UDP [Sphagnum fallax]
Substrates and products: cis-caffeic acid + UDP-glucose + H2O -> 4'-O-beta-D-glucosyl-cis-caffeate + UDP (enzyme activity of 10% compared with that using cis-p-coumaric acid as substrate) [Sphagnum fallax]; cis-p-coumarate + UDP-glucose + H2O -> 4'-O-beta-D-glucosyl-cis-p-coumarate + UDP [Sphagnum fallax]; UDP-glucose + cis-p-coumarate -> 4'-O-beta-D-glucosyl-cis-p-coumarate + UDP [Sphagnum fallax]
Inhibitors (-): 2-mercaptoethanol (14 mM, 30% inhibition) [Sphagnum fallax]; cis-p-coumaric acid (inhibits the rection above 1 mM concentration) [Sphagnum fallax]; NaCl (0.4 M, 40% inhibition) [Sphagnum fallax]
KM: 0.044 mM for cis-p-coumarate [Sphagnum fallax]; 0.11 mM for UDP-glucose (cosubstrate) [Sphagnum fallax]
Specific activity: 1.054 µmol/min/mg [Sphagnum fallax]
Molecular weight: 56000 Da (gel filtration) [Sphagnum fallax]
pH optimum: 9.3 (100 mM glycine KOH) [Sphagnum fallax]
pH range: 8.5-9.3 [Sphagnum fallax]
pH stability: 7.8-9.5 (below pH 7.8 and above pH 9.5 rapid drop in enzyme activity) [Sphagnum fallax]
Storage: -18°C, freezing results in a loss of activity of more than 50% [Sphagnum fallax]; 4°C, loses more than 25% of its activity within 24 h, 5% glycerol causes total loss of activity after 48 h [Sphagnum fallax]
Purification: partially, 600fold [Sphagnum fallax]

Enzyme: EC 2.4.1.209: cis-p-coumarate glucosyltransferase.
Rasmussen 1997, Protein: american beech [Fagus grandifolia]; peat moss [Sphagnum fallax]